Curated chemical-gene interactions, Comparative Toxicogenomics Database
Organism: Oncorhynchus mykiss

The compound results in decreased activity of protein:
- ABCB1 (PMID 24316435)

Effects on cell and tissue processes:
- Cyclosporine promotes the reaction [the compound results in decreased swimming behavior] (PMID 24316435)
- the compound results in decreased swimming behavior (PMID 24316435)

Compound: Ivermectin (MeSH D007559)
